Candidate Homo sapiens genes, from OCR of the figure and alias matching: RAX, LHX9, ISL1, PAX6, LHX4, OTX2, BSX, CRX, AANAT, ASMT, SIX3, SIX6, ZFHX3, BMAL1, CLOCK
Candidate Mus musculus genes, from OCR of the figure and alias matching: Rax, Lhx9, Isl1, Pax6, Lhx4, Otx2, Bsx, Crx, Aanat, Asmt, Six3, Six6, Zfhx3, Bmal1, Clock

Caption: Summary of the interplay between homeobox genes and circadian regulators during development. (A) Homeobox genes and the tissues in which they were reported to play a role in their development, function, or circadian rhythm. (B) Model depicting the melatonin pathway, Bmal1 and Clock, and the homeobox genes they are associated with. Most homeobox genes are related to melatonin synthesis, affecting almost all steps in this pathway. RT, retina; PG, pineal gland; PO, parapineal organ; SCN, suprachiasmatic nucleus
Paper: The Chronological Trigger: The Orchestra Between Homeobox Genes and the Circadian Clock During Development. Joice de Faria Poloni, et al. Biol Cell. 2025 Jul 25;117(7). PMC12292753, F3
Pathway figure: The interplay between homeobox genes and circadian regulators during development
